Caption: Peach sugar metabolism [ , , ]. Proposed sugar metabolism pathway in peach fruit as built from partial literature data. The metabolites and enzymatic capacities that were assayed in the present study are framed and highlighted. In peach, carbon enters the fruit in the form of sucrose and sorbitol, the two main end products of photosynthesis in source organs []. Sucrose, which is the major sugar in peach fruit, is hydrolysed into fructose and UDP-glucose by sucrose synthase (SuSy, EC 2.4.1.13) in the cytosol and into fructose and glucose by invertases, in the cell wall, the cytosol (NI, neutral invertase EC 3.2.1.26) or the vacuole (AI, acid invertase EC 3.2.1.26). Cytosolic sorbitol is converted to fructose via sorbitol dehydrogenase (SDH, EC 1.1.1.14) and to glucose via sorbitol oxidase (SO) []. Fructose and glucose can be stored in the vacuole or phosphorylated in the cytosol via reactions catalyzed by fructokinase (FK, EC 2.7.1.4) and hexokinase (HK, EC 2.7.1.1), respectively, to form fructose-6-phosphate (F6P) and glucose-6-phosphate (G6P) []. F6P is then converted into fructose 1,6-bisphosphate (F16BP) by PPi-phosphofructokinase (PFP, EC 2.7.1.90), ATP-phosphofructokinase (PFK, EC 2.7.1.11) and the inverse reaction is catalyze by fructose-1,6-bisphosphatase (F16BPase, EC 3.1.3.11) []. Phosphoglucose isomerase (PGI, EC 5.3.1.9), phosphoglucomutase (PGM, EC 5.4.2.2) and UDP-glucose pyrophosphorylase (UGPase, EC 2.7.7.9) catalyze the inter-conversion between the hexose phosphates. Sucrose phosphate synthase (SPS, EC 2.4.1.14) and sucrose-phosphate phosphatase (SPP EC 3.1.3.24), involve in the sucrose re synthesis via a futile cycle.
Paper: Profiling sugar metabolism during fruit development in a peach progeny with different fructose-to-glucose ratios. Elsa Desnoues, et al. BMC Plant Biol. 2014;14:336. PMC4247632, F1
Pathway figure: Peach sugar metabolism [  ,  ,  ]
